Compound: beta-Cotonefuran
KEGG compound C08740

Properties:
  Formula: C16H16O6
  Exact mass: 304.0947
  Mol weight: 304.29

Cross-references:
  CAS: 161748-46-5
  PubChem: 10933
  ChEBI: 10361
  KNApSAcK: C00002394
  NIKKAJI: J638.388B
